MNXR195772: 3,4-dihydroxy-9,10-secoandrosta-1,3,5(10)-triene-9,17-dione 4,5-dioxygenase

Reaction: 3-hydroxy-5,9,17-trioxo-4,5:9,10-disecoandrosta-1(10),2-dien-4-oic acid (MNXM1371570) = 3,4-dihydroxy-9,10-secoandrosta-1,3,5(10)-triene-9,17-dione (MNXM2606) + O2 (MNXM735438)
Mass and charge balanced.
EC numbers: 1.13.11.25 (3,4-dihydroxy-9,10-secoandrosta-1,3,5(10)-triene-9,17-dione 4,5-dioxygenase)

The same reaction in each source database:
- SABIO-RK 4266: O2 + 3,4-Dihydroxy-9,10-secoandrosta-1,3,5(10)-triene-9,17-dione = 3-Hydroxy-5,9,17-trioxo-4,5:9,10-disecoandrosta-1(10),2-dien-4-oate
